Reaction: NADH + H(+) + (R)-methylmalonyl-CoA = (S)-2-methyl-3-oxopropanoate + CoA + NAD(+)
Mass and charge balanced.

The same reaction in each source database:
- KEGG: (S)-Methylmalonate semialdehyde + CoA + NAD+ <=> (R)-Methylmalonyl-CoA + NADH + H+
- ModelSEED: NAD + CoA + (S)-Methylmalonate semialdehyde = NADH + H+ + L-methylmalonyl-CoA

Names: 3-Oxopropanoate:NAD+ oxidoreductase (decarboxylating, CoA-acetylating)
EC numbers: 1.2.1.-
Source identifiers: KEGG R03381, ModelSEED rxn39396
MetaNetX MNXR108132
